GRPR neural and signalling pathways
A neuropeptide code for itch. Zhou-Feng Chen. Nat Rev Neurosci. ;22(12):758-776. PMC9437842, F4

a | The neural pathways mediating morphine-induced itch and analgesia. The rectangles represent the itch-specific and pain-specific neural pathways. The coloured circles represent μ-opioid receptor 1 (MOR1)-expressing neurons (MOR1 neurons; red) and neurons expressing the MOR1 isoform MOR1D and gastrin-releasing peptide (GRP) receptor (GRPR) (blue). According to the traditional view, there are more nociceptors (expressing MOR1) than pruriceptors (expressing MOR1D and GRPR) in the spinal cord. Therefore, pain transmission masks or occludes itch,, and morphine inhibits pain by activating MOR1, thereby unmasking itch transmission. The contemporary view, however, states that two non-overlapping populations of excitatory interneurons in the spinal cord mediate morphine-induced itch and analgesia, respectively. MOR1 neurons convey nociceptive information, whereas MOR1D and GRPR neurons transmit itch. Morphine simultaneously activates MOR1 neurons to induce analgesia and MOR1D/GRPR neurons to induce itch. b | Diverse GRPR signalling pathways. GRPR can be activated directly by GRP released from primary afferents to open the endoplasmic reticulum (ER) Ca2+ store and induce itch signalling,,,. In addition, it can be indirectly activated by opioids through a unidirectional MOR1D–GRPR cross-signalling in a GRP-independent manner. GRPR can also be inhibited directly by neuropeptide Y (NPY) or by NPY receptor type 1 (NPY1R) agonists, and indirectly by κ-opioid receptor (KOR) agonists through KOR-activated protein kinase Cδ (PKCδ)-mediated phosphorylation (P) of GRPR. Lastly, GRPR is subject to descending modulation via 5-hydroxytryptamine (5-HT) receptor 1A (5-HT1A)-GRPR crosstalk upon concurrent activation by their respective agonists, GRP and 5-HT. 5-HT1A-GRPR crosstalk converts the inhibitory 5-HT1A-mediated cAMP pathway into an excitatory pathway, thereby facilitating GRPR signalling. These GPCR cross-signalling events may occur in distinct microdomains within the same GRPR neurons or in different subpopulations of GRPR neurons. Ins(1,4,5)P3, inositol 1,4,5-trisphosphate.

Candidate Homo sapiens genes, from OCR of the figure and alias matching: NPY, GRPR, GRP, NPY1R, ITCH
